# Levilimab (INN)
KEGG drug D12748

## Properties
* Type: Peptide Monoclonal antibody
* Sequence: (Heavy chain) QVQLVQSGGG LVQPGGSLRL SCAASGFTFS SYYMSWVRQA PGKGLEWVSG IYSDGTTHYG DSVKGRFTIS RDNAKNTVYL QLNSLRAEDT AMYYCAKGAG PTWWYALDAW GQGTLVTVSS ASTKGPSVFP LAPSSKSTSG GTAALGCLVK DYFPEPVTVS WNSGALTSGV HTFPAVLQSS GLYSLSSVVT VPSSSLGTQT YICNVNHKPS NTKVDKRVEP KSCDKTHTCP PCPAPPVAGG PSVFLFPPKP KDTLYITREP EVTCVVVDVS HEDPEVKFNW YVDGVEVHNA KTKPREEQYN STYRVVSVLT VLHQDWLNGK EYKCKVSNKA LPAPIEKTIS KAKGQPREPQ VYTLPPSREE MTKNQVSLTC LVKGFYPSDI AVEWESNGQP ENNYKTTPPV LDSDGSFFLY SKLTVDKSRW QQGNVFSCSV MHEALHNHYT QKSLSLSPGK (Light chain) DIQLTQSPSS VSVSVGERVT IDCKSSQSVL SASNTYLNWY QQKPGQAPQL LIYYASTRES GVPDRFSGSG SGTDFTITIS SLQAEDAAVY YCQQAYRAPV TFGQGTKLEI KRTVAAPSVF IFPPSDEQLK SGTASVVCLL NNFYPREAKV QWKVDNALQS GNSQESVTEQ DSKDSTYSLS STLTLSKADY EKHKVYACEV THQGLSSPVT KSFNRGEC (Disulfide bridge: H22-H95, H147-H203, H223-L218, H229-H'229, H232-H'232, H264-H324, H370-H428, H'22-H'95, H'147-H'203, H'223-L'218, H'264-H'324, H'370-H'428, L23-L92, L138-L198, L'23-L'92, L'138-L'198)

## Efficacy
* Immunomodulator, Anti-IL-6 receptor antibody

## Targets
* IL6R (CD126)

## Pathways of the targets
* Cytokine-cytokine receptor interaction (hsa04060)
* JAK-STAT signaling pathway (hsa04630)
* Th17 cell differentiation (hsa04659)

## Class
* Immunological agent
* DG02019  Interleukin inhibitor

## Classification
* Anatomical Therapeutic Chemical (ATC) classification > L ANTINEOPLASTIC AND IMMUNOMODULATING AGENTS > L04 IMMUNOSUPPRESSANTS > L04A IMMUNOSUPPRESSANTS > L04AC Interleukin inhibitors > L04AC25 Levilimab
* Drug groups > Immunological agent > DG02019  Interleukin inhibitor
* Target-based classification of drugs > Signaling molecules and receptors > Cytokine receptors > Interleukin receptors > IL6R (CD126)

## Comment
* ATC code: L04AC25

## Cross-references
* CAS: 2035008-70-7
* PubChem: 497621161
